Olfr355 (MGI:MGI:3030189)
GO-CAM causal activity model. Organism: Mus musculus.

Annotated activities:
- Or1l8 acts causally upstream of or within sensory perception of smell [PMID 14611657]
- Or1l8 acts causally upstream of or within G protein-coupled receptor signaling pathway [PMID 14611657]
- Or1l8 has olfactory receptor activity [PMID 14611657]
Other statements:
- Or1l8 (located in membrane) [PMID 14611657]